7,8-dihydroneopterin triphosphate biosynthesis in Mycolicibacterium paratuberculosis (strain ATCC BAA-968 / K-10) (Mycobacterium paratuberculosis)

Class: Cofactor biosynthesis

Sub-pathway: 7,8-dihydroneopterin triphosphate from GTP
Step 1 of 1: GTP cyclohydrolase 1, gene folE (MAP_0449), UniProt Q743Z2, EC 3.5.4.16
  GTP + H2O = 7,8-dihydroneopterin 3'-triphosphate + formate + H(+) [RHEA:17473]
  Evidence for the pathway: by sequence model
